Pathway figure: Dynamics of mitochondrial quality control
Paper: Mitochondrial Quality Control and Parkinson’s Disease: A Pathway Unfolds. Inês Pimenta de Castro, et al. Mol Neurobiol. 2011 Apr;43(2):80-86. PMC3062764, F2

Caption: Dynamics of mitochondrial quality control. Mitochondria are dynamic organelles that are continuously remodelled by fusion and fission events. In this figure, mitochondrial fission is represented as one step of the mitochondrial life cycle involved in the maintenance of a pool of viable mitochondria. In this model, mitochondria can also employ fission to segregate defective daughter mitochondria based on a mechanism that requires OPA1. These defective mitochondria can follow three separate routes. They can be repaired through molecular quality control pathways that possibly involve p38, PINK1 and HtrA2. The defective mitochondria can also be selectively removed through autophagy using a mechanism that involves the PINK1-dependent recruitment of the ubiquitin ligase Parkin (1), followed by the ubiquitination of proteins such as VDAC1 and MFN2 (orange and green colours, respectively; purple ubiquitin) (2). Such ubiquitinated proteins might then work as adaptors for p62/SQSTM1 and promote the translocation of defective mitochondria to the autophagosome. Finally, if both molecular and organellar quality control mechanisms fail, mitochondria will ultimately release pro-apoptotic proteins (as indicated on the upper right of the figure), leading to cell death
